A KEGG ortholog group

[Pathways]
  Flagellar assembly (map02040)

[Functional classification]
  KEGG Orthology (KO) > Brite Hierarchies > Protein families: signaling and cellular processes > Secretion system
  KEGG Orthology (KO) > Brite Hierarchies > Protein families: signaling and cellular processes > Bacterial motility proteins
  Secretion system > Type III secretion system > Flagellar export apparatus
  Bacterial motility proteins > Flagellar system > Flagellar assembly proteins > Type-III secretion

Name of this ortholog: flagellar biosynthesis protein FlhB
KEGG ortholog K02401
Symbol: flhB

[Genes in model organisms]
  Escherichia coli K-12 MG1655: flhB
  Bacillus subtilis subsp. subtilis 168: flhB
  Pseudomonas aeruginosa PAO1: flhB

[Cross-references]
  COG: COG1377
  TC: 3.A.6.2

[References]
  Minamino T et al. Molecular characterization of the Salmonella typhimurium flhB operon and its protein products. J Bacteriol 176:7630-7 (1994) PMID:8002587
